Curated chemical-gene interactions, Comparative Toxicogenomics Database
Organism: Bos taurus

The compound results in increased oxidation of protein:
- ALB (PMID 24161433)

Interactions in context:
- [the compound co-treated with ALB protein] results in increased reduction of 8-Hydroxy-2'-Deoxyguanosine (PMID 24161433)

Compound: Particulate Matter (MeSH D052638)
